Compound: Secoisolariciresinol
KEGG compound C18167
Also called: (-)-Secoisolariciresinol

## Properties
  Formula: C20H26O6
  Exact mass: 362.1729
  Mol weight: 362.42

## Reactions
  Secoisolariciresinol + 2 NAD+ <=> Matairesinol + 2 NADH + 2 H+ (R10129, EC 1.1.1.331)
  Secoisolariciresinol + NADP+ <=> Lariciresinol + NADPH + H+ (R10226, EC 1.23.1.2)

## Pathways
  Biosynthesis of various plant secondary metabolites (map00999)
  Biosynthesis of phenylpropanoids (map01061)
  Metabolic pathways (map01100)
  Biosynthesis of secondary metabolites (map01110)

## Modules
  Podophyllotoxin biosynthesis, coniferyl alcohol => podophyllotoxin (M00902)

## Classification
  Phytochemical compounds > Phenylpropanoids > Lignans > Lignans
  Dietary phytochemicals [br08012.html] > Other phytochemicals

## Comment
  (+)-Secoisolariciresinol

## Cross-references
  CAS: 29388-59-8
  PubChem: 96024383
  KNApSAcK: C00000604
  PDB-CCD: GO6[PDBj]
